# 5,6,7,8-tetrahydropteridine:NAD+ oxidoreductase
KEGG reaction R07354

Equation
Tetrahydropteridine + NAD+ <=> Dihydropteridine + NADH + H+

Compounds
- NAD+ (C00003, C21H28N7O14P2)
- NADH (C00004, C21H29N7O14P2)
- H+ (C00080, H)
- Dihydropteridine (C05649, C6H6N4)
- Tetrahydropteridine (C05650, C6H8N4)

Substrate-product pairs
- NAD+ / NADH (RC00001)

Enzymes
- 1.6.99.8 Deleted entry (EC 1.5.1.34)

Comment
- general reaction (see R01793)
- NADP+ (see R07355 and R01794)

Cross-references
- RHEA: 17868 17872
